DTTP biosynthesis in Dictyostelium discoideum (Social amoeba)

Class: Pyrimidine metabolism

Member: Thymidylate kinase, gene dtymk, UniProt Q54GN2, EC 2.7.4.9
  dTMP + ATP = dTDP + ADP [RHEA:13517]
  Cofactors: Mg(2+)
  Function: Catalyzes the phosphorylation of thymidine monophosphate (dTMP) to thymidine diphosphate (dTDP), the immediate precursor for the DNA building block dTTP, with ATP as the preferred phosphoryl donor in the presence of Mg(2+).
  Evidence for the pathway: by similarity
Member: Flavin-dependent thymidylate synthase, gene thyA, UniProt P15808, EC 2.1.1.148
  dUMP + (6R)-5,10-methylene-5,6,7,8-tetrahydrofolate + NADPH + H(+) = dTMP + (6S)-5,6,7,8-tetrahydrofolate + NADP(+) [RHEA:29043]
  Cofactors: FAD
  Evidence for the pathway: by similarity
